The Colicin J Lysis (Cjl) Family (TC 9.A.13)
============================================

Transporter Classification Database family. Class 9: Incompletely Characterized Transport Systems; subclass 9.A: Recognized transporters of unknown biochemical mechanism. 1 transport systems.

9.A.13.1.1  The colicin J lysis (Cjl) proteinBacteria Cjl of E. coli plasmid ColJs (65 aas; AAK67298)
Substrates: bacteriocin
Protein: Q934C7 - Cjl - Shigella sonnei - Cell membrane / Multi-pass membrane protein
PMIDs: 11395458